IGKV1D-33 (Homo sapiens): relations recorded in Comparative Toxicogenomics Database

IGKV1D-33 is affected by 2,2',4,4'-Tetrabromodiphenyl ether [PMID 31675489]; 2,4,6-tribromophenol [PMID 31675489]; 3,3',5,5'-tetrabromobisphenol A [PMID 31675489]; Zinc deficiency [PMID 22171008]; bisphenol A [PMID 31675489]; decabromodiphenyl ether [PMID 31675489].